MNXR120415: reaction in the MetaNetX namespace

Reaction: stipitaldehyde (MNXM1368604) + a reduced flavin (MNXM728238) + O2 (MNXM735438) = 1,6,8-trihydroxy-1H,3H-cyclohepta[c]furan-5-one (MNXM164022) + an oxidized flavin (MNXM729100) + H2O (WATER)
Not balanced or not checked.
Compounds:
- stipitaldehyde (MNXM1368604; metacycM:CPD-18148), C9H8O4, charge 0, SMILES CC1=C(C=O)C(O)=CC(=O)C(O)=C1
- a reduced flavin (MNXM728238; chebi:62787), C12H11N4O2*, charge 0, SMILES [*]N1C2=CC(C)=C(C)C=C2NC2=C1NC(=O)NC2=O
- O2 (MNXM735438; chebi:15379), O2, charge 0, SMILES O=O
- 1,6,8-trihydroxy-1H,3H-cyclohepta[c]furan-5-one (MNXM164022; metacycM:CPD-18152), C9H8O5, charge 0, SMILES O=C1C=C2COC(O)C2=C(O)C=C1O
- an oxidized flavin (MNXM729100; chebi:60531), C12H8N4O2*, charge -1, SMILES [*]N1C2=CC(C)=C(C)C=C2N=C2C(=O)[N-]C(=O)N=C21
- H2O (WATER; mnx:WATER), H2O, charge 0, SMILES [H]O[H]
EC numbers: 1.14.14

The same reaction in each source database:
- MetaCyc RXN-16828: stipitaldehyde + dioxygen + a reduced [NADPH-hemoprotein reductase] => 1,6,8-trihydroxy-1H,3H-cyclohepta[c]furan-5-one + an oxidized [NADPH-hemoprotein reductase] + H2O
